Automatic matches of the figure's words to Homo sapiens gene names (unchecked): VIT, SMAD2, SMAD1, SMAD4, SI, SMAD7

Caption: Schematic of the Smad-dependent TGF-β signalling pathway upon stimulation with TGF-β and BMP. Arrows denote reaction steps, corresponding to the equations in . Synthesis and degradation reactions are provided in the table (inset) with the notation for the different molecular species of . Expression of Smad7 is under the control of a single gene, activated by pSmad1–Smad4 and/or pSmad2–Smad4 nuclear complexes. Smad7 ligand–receptor complex targeting and expression patterns are cell-dependent with all potential combinations illustrated in the inset. Mixed R-Smad complex formation in the HaCaT and C2C12 cases are not explicitly shown here; see text and the caption of for details of its implementation. (Online version in colour.)
Paper: Computational modelling of Smad-mediated negative feedback and crosstalk in the TGF-β superfamily network. Daniel Nicklas, et al. J R Soc Interface. 2013 Sep 6;10(86):20130363. PMC3730684, F1
Pathway figure: The Smad-dependent TGFB signalling pathway upon stimulation with TGFB and BMP
